SynGO synapse annotation of Pfn1
Organism: Rattus norvegicus
Type: Gene Ontology causal activity model
Rationale: Profilin-1 is detected in the the presynapse of rat hippocampus CA1 [Fig3D] and cerebellar cortex [Fig4B & C] as well as the spine in CA1 [Fig3B-D]. The presentence profilin-1 at both the pre- and postsynaptic side was also observed in cultured mouse hippocampal neurons [Fig 5A-C]. The localisation of the immuno-gold label are consistent with the role of profilins as actin regulators.. Experimental description: Figure 3 and 4 is rat tissue "Adult albino rats (Wistar) were deeply anaesthetized with ketamine (100 mg / kg) and xylazine (5 mg / kg) and perfused through the left ventricle", Figure 5 is mouse cultured neurons "Primary cultures of hippocampal neurons were prepared from C57Bl6J mice at postnatal days 0-1 as described previously" found in the material and methods
Gene products: Pfn1

Annotated activities:
1. activity of Pfn1 [cell-based assay, electron microscopy, immunodetection assay: PMID 15654839]
   occurs in: presynapse (part of Schaffer collateral - CA1 synapse) [PMID 15654839]

2. activity of Pfn1 [cell-based assay, electron microscopy, immunodetection assay: PMID 15654839]
   occurs in: presynapse (part of parallel fiber to Purkinje cell synapse) [PMID 15654839]